PPP2R2D: pathway-derived functional interactions
Reactome functional interaction network. Organism: Homo sapiens.

- PPP2R2D is functionally linked, without direction, to [same complex, shared input] ARPP19, ENSA.